2'''-acetyl-6'''-hydroxyparomomycin (cpd24212) in ModelSEED biochemistry

formula C25H49N4O16, charge 3, mass 658.0; SMILES CC(=O)N[C@H]1[C@@H](O[C@H]2[C@@H](O)[C@H](O[C@@H]3[C@@H](O)[C@H]([NH3+])C[C@H]([NH3+])[C@H]3O[C@H]3O[C@H](CO)[C@@H](O)[C@H](O)[C@H]3[NH3+])O[C@@H]2CO)O[C@H](CO)[C@@H](O)[C@@H]1O; InChIKey BTGHERUFBGVQJR-KVQCZYKRSA-Q

MetaCyc CPD-14186

Formed in:
- H2O [inside] + ATP [inside] + 2'''-acetyl-6'''-hydroxyparomomycin [inside] => ADP [inside] + Phosphate [inside] + H+ [inside] + 2'''-acetyl-6'''-hydroxyparomomycin [outside] (rxn18814, EC 3.6.3.44)
- UDP-N-acetylglucosamine + Ribosylparomamine <=> UDP + H+ + 2'''-acetyl-6'''-hydroxyparomomycin (rxn23468, EC 2.4.1.-)
Consumed in:
- H2O + 2'''-acetyl-6'''-hydroxyparomomycin => Acetate + H+ + 6'''-hydroxyparomomycin (rxn23470, EC 3.5.1.-)